Curated chemical-gene interactions, Comparative Toxicogenomics Database
Organism: Homo sapiens

Effects on cell and tissue processes:
- the compound affects cardiac muscle cell contraction, in Induced Pluripotent Stem Cells, Myocytes, Cardiac, Cells, Cultured (PMID 30700234)
- the compound results in increased positive regulation of tissue remodeling, in Induced Pluripotent Stem Cells, Myocytes, Cardiac, Fibroblasts (PMID 33992697)

Compound: omecamtiv mecarbil (MeSH C547293)
